R12 family
Class: protein

Members:
- regulator of G-protein signaling 10: RGS10 (regulator of G protein signaling 10)
- regulator of G-protein signaling 12: RGS12 (regulator of G protein signaling 12)
- regulator of G-protein signaling 14: RGS14 (regulator of G protein signaling 14)